Reactions of a pathway with the enzymes measured for them
1. L-Arginine <-> D-Arginine
2. L-Alanine + Acetyl-CoA <-> Coenzyme A + 2-Amino-4-oxopentanoate
3. L-Ornithine <-> D-Ornithine
   ornithine racemase (EC 5.1.1.12): Thermotoga maritima TM_1597 (Q9X1T3)
   cofactors: Pyridoxal phosphate
4. 2-Oxo acid + D-Ornithine <-> D-Amino acid + 5-Amino-2-oxopentanoate
5. 2-Oxo acid + D-Arginine <-> D-Amino acid + 5-Guanidino-2-oxopentanoate
6. H2O + O2 + D-Arginine <-> NH3 + H2O2 + 5-Guanidino-2-oxopentanoate
   D-amino-acid oxidase (EC 1.4.3.3): Caenorhabditis elegans daao-1 (Q95XG9); Homo sapiens DAO (P14920); Sus scrofa DAO (P00371)
   cofactors: FAD
7. H2O + D-Arginine <-> Urea + D-Ornithine
8. H2O + O2 + D-Ornithine <-> NH3 + H2O2 + 5-Amino-2-oxopentanoate
9. D-Ornithine <-> Bacitracin
10. D-Ornithine <-> (2R,4S)-2,4-Diaminopentanoate
11. D-Ornithine <-> 2,4-Diaminopentanoate
12. 5-Amino-2-oxopentanoate <-> H2O + 1-Pyrroline-2-carboxylate
13. Urea + 5-Amino-2-oxopentanoate <-> H2O + 5-Guanidino-2-oxopentanoate
14. NAD+ + H2O + (2R,4S)-2,4-Diaminopentanoate <-> NADH + H+ + NH3 + 2-Amino-4-oxopentanoate
15. H2O + NADP+ + (2R,4S)-2,4-Diaminopentanoate <-> H+ + NADPH + NH3 + 2-Amino-4-oxopentanoate
16. H2O + NADP+ + 2,4-Diaminopentanoate <-> H+ + NADPH + NH3 + 2-Amino-4-oxopentanoate
17. NAD+ + H2O + 2,4-Diaminopentanoate <-> NADH + H+ + NH3 + 2-Amino-4-oxopentanoate

Pathway: D-Arginine and D-Ornithine metabolism (SABIO-RK).